(7E,9E,11Z,14Z,18R,16E)-(5S,6S)-5,6-epoxyicosa-15-hydroxy-7,9,11,14,18-pentaenoate (cpd47936) in ModelSEED biochemistry

formula C20H27O4, charge -1, mass 331.431; SMILES CC[C@@H](O)/C=C/C=C\C/C=C\C=C\C=C\[C@@H]1O[C@@H]1CCCC(=O)[O-]; InChIKey ZPAJZAMPZXISSE-LFWGYIOGSA-M

MetaCyc CPD-22264

Formed in:
- 5S-Hydroperoxy-18R-HEPE => H2O + (7E,9E,11Z,14Z,18R,16E)-(5S,6S)-5,6-epoxyicosa-15-hydroxy-7,9,11,14,18-pentaenoate (rxn59529)
Consumed in:
- H2O + (7E,9E,11Z,14Z,18R,16E)-(5S,6S)-5,6-epoxyicosa-15-hydroxy-7,9,11,14,18-pentaenoate <=> Resolvin E1 (rxn59598)